MNXR175391: D-lactate dehydrogenase (cytochrome)

Reaction: (R)-lactate + 2 an oxidized c-type cytochrome = 2 H(+) + pyruvate + 2 Cytochromes-C-Reduced
Mass and charge balanced.
Compounds:
- (R)-lactate (MNXM1371362; chebi:16004), C3H5O3, charge -1, SMILES C[C@@H](O)C(=O)[O-]
- an oxidized c-type cytochrome (MNXM230; metacycM:Cytochromes-C-Oxidized), C34H32FeN4O4S2*2, charge -1, SMILES [*]SC(C)C1=C(C)C2=CC3=C(C(C)S[*])C(C)=C4C=C5C(C)=C(CCC(=O)[O-])C6=[N+]5[Fe-]5(N7C(=CC1=[N+]25)C(C)=C(CCC(=O)[O-])C7=C6)N43
- H(+) (MNXM1; mnx:PROTON), H, charge 1, SMILES [H+]
- pyruvate (MNXM23; chebi:15361), C3H3O3, charge -1, SMILES CC(=O)C(=O)[O-]
- Cytochromes-C-Reduced (MNXM537; seedM:cpd26785), C34H32FeN4O4S2*2, charge -2, SMILES [*]SC(C)C1=C(C)C2=CC3=C(C(C)S[*])C(C)=C4C=C5C(C)=C(CCC(=O)[O-])C6=[N+]5[Fe-2]5(N2C1=CC1=C(C)C(CCC(=O)[O-])=C([CH+]6)N15)N43
EC numbers: 1.1.2.4 (D-lactate dehydrogenase (cytochrome))

The same reaction in each source database:
- ModelSEED rxn19372 (D-lactate dehydrogenase (cytochrome); (R)-lactate:ferricytochrome-c 2-oxidoreductase; D-(-)-lactic cytochrome c reductase; D-LACTATE-DEHYDROGENASE-CYTOCHROME-RXN.c; D-lactate (cytochrome) dehydrogenase; D-lactate ferricytochrome c oxidoreductase; D-lactate-cytochrome c reductase; Lactic acid dehydrogenase; cytochrome-dependent D-(-)-lactate dehydrogenase; lactic acid dehydrogenase): D-Lactate + 2 Cytochromes-C-Oxidized = Pyruvate + 2 H+ + 2 Cytochromes-C-Reduced
- ModelSEED rxn19373 (D-lactate dehydrogenase (cytochrome); (R)-lactate:ferricytochrome-c 2-oxidoreductase; D-(-)-lactic cytochrome c reductase; D-LACTATE-DEHYDROGENASE-CYTOCHROME-RXN.m; D-lactate (cytochrome) dehydrogenase; D-lactate ferricytochrome c oxidoreductase; D-lactate-cytochrome c reductase; Lactic acid dehydrogenase; cytochrome-dependent D-(-)-lactate dehydrogenase; lactic acid dehydrogenase): D-Lactate + 2 Cytochromes-C-Oxidized = Pyruvate + 2 H+ + 2 Cytochromes-C-Reduced
- ModelSEED rxn27775 (Lactic acid dehydrogenase; (R)-lactate:ferricytochrome-c 2-oxidoreductase; D-(-)-lactic cytochrome c reductase; D-LACTATE-DEHYDROGENASE-CYTOCHROME-RXN.d; D-lactate (cytochrome) dehydrogenase; D-lactate dehydrogenase (cytochrome); D-lactate ferricytochrome c oxidoreductase; D-lactate-cytochrome c reductase; cytochrome-dependent D-(-)-lactate dehydrogenase; lactic acid dehydrogenase): D-Lactate + 2 Cytochromes-C-Oxidized = Pyruvate + 2 H+ + 2 Cytochromes-C-Reduced
